Drug: Spebrutinib besylate (USAN)
KEGG drug D10731

[Properties]
Formula: C22H22FN5O3. C6H6O3S
Exact mass: 581.1744
Mol weight: 581.62

[Efficacy]
Antineoplastic, Bruton's tyrosine kinase inhibitor

[Pathways of the targets]
B cell receptor signaling pathway (hsa04662)

[Class]
Antineoplastic
DG01918 Tyrosine kinase inhibitor
DG02022 BTK inhibitor

[Comment]
Treatment of hematological malignancies and autoimmune diseases
